Pathway: pyridoxal 5'-phosphate salvage
Organism: Pseudomonas paraeruginosa (strain DSM 24068 / PA7) (Pseudomonas aeruginosa (strain PA7))

Class: Cofactor metabolism

Sub-pathway: pyridoxal 5'-phosphate from pyridoxal
Step 1 of 1: Pyridoxal kinase PdxY, gene pdxY (PSPA7_6318), UniProt A6VEZ4, EC 2.7.1.35
  pyridoxal + ATP = pyridoxal 5'-phosphate + ADP + H(+) [RHEA:10224]
  Cofactors: Mg(2+)
  Function: Pyridoxal kinase involved in the salvage pathway of pyridoxal 5'-phosphate (PLP). Catalyzes the phosphorylation of pyridoxal to PLP.
  Evidence for the pathway: by sequence model

Sub-pathway: pyridoxal 5'-phosphate from pyridoxamine 5'-phosphate
Step 1 of 1: Pyridoxine/pyridoxamine 5'-phosphate oxidase, gene pdxH (PSPA7_4331), UniProt A6V9E9, EC 1.4.3.5
  pyridoxamine 5'-phosphate + O2 + H2O = pyridoxal 5'-phosphate + H2O2 + NH4(+) [RHEA:15817]
  pyridoxine 5'-phosphate + O2 = pyridoxal 5'-phosphate + H2O2 [RHEA:15149]
  Cofactors: FMN
  Function: Catalyzes the oxidation of either pyridoxine 5'-phosphate (PNP) or pyridoxamine 5'-phosphate (PMP) into pyridoxal 5'-phosphate (PLP).
  Evidence for the pathway: by sequence model

Sub-pathway: pyridoxal 5'-phosphate from pyridoxine 5'-phosphate
Step 1 of 1: Pyridoxine/pyridoxamine 5'-phosphate oxidase, gene pdxH (PSPA7_4331), UniProt A6V9E9, EC 1.4.3.5
  pyridoxamine 5'-phosphate + O2 + H2O = pyridoxal 5'-phosphate + H2O2 + NH4(+) [RHEA:15817]
  pyridoxine 5'-phosphate + O2 = pyridoxal 5'-phosphate + H2O2 [RHEA:15149]
  Cofactors: FMN
  Function: Catalyzes the oxidation of either pyridoxine 5'-phosphate (PNP) or pyridoxamine 5'-phosphate (PMP) into pyridoxal 5'-phosphate (PLP).
  Evidence for the pathway: by sequence model
